Regulator: MED23 (mediator complex subunit 23)
Species: Homo sapiens
Database: CollecTRI2
Regulator class: transcription cofactor
Content: signed links from curated resources and from text mining of abstracts (ExTRI2); counts in brackets are statements of an increase or a decrease

Activated targets (19):
- CD52 (CD52 molecule): ExTRI2; PMID 25054639
- TXNIP (thioredoxin interacting protein): ExTRI2, TRRUST; PMID 12543799
- BMP4 (bone morphogenetic protein 4): ExTRI2 (2 up, 0 down); PMID 25564654, 37785040, 37999979
- ELF3 (E74 like ETS transcription factor 3): ExTRI2; PMID 33622787
- CHEK2 (checkpoint kinase 2): ExTRI2; PMID 35672824
- CEBPB (CCAAT enhancer binding protein beta): ExTRI2; PMID 14759369
- HLA-C (major histocompatibility complex, class I, C): ExTRI2; PMID 33622787
- EGR2 (early growth response 2): ExTRI2 (2 up, 0 down); PMID 25054639, 19460352
- BAX (BCL2 associated X, apoptosis regulator): ExTRI2; PMID 23625751
- CASP9 (caspase 9): ExTRI2; PMID 23625751
- MYC (MYC proto-oncogene, bHLH transcription factor): ExTRI2 (2 up, 0 down); PMID 37785040, 37999979
- ELK1 (ETS transcription factor ELK1): ExTRI2; PMID 36718943
- CCND1 (cyclin D1): ExTRI2 (2 up, 1 down); PMID 37785040, 23625751, 37999979
- ERBB2 (erb-b2 receptor tyrosine kinase 2): ExTRI2 (3 up, 0 down); PMID 12242338, 35963541, 12708845
- KLF2 (KLF transcription factor 2): ExTRI2 (4 up, 0 down); PMID 25054639
- FOS (Fos proto-oncogene, AP-1 transcription factor subunit): ExTRI2; PMID 36718943
- KISS1 (KiSS-1 metastasis suppressor): ExTRI2, TRRUST (5 up, 0 down); PMID 12543799, 16964286
- ATM (ATM serine/threonine kinase): ExTRI2; PMID 35672824
- EGR1 (early growth response 1): ExTRI2 (5 up, 0 down); PMID 19417216, 25054639, 23340209, 15749018

Repressed targets (7):
- ANGPT2 (angiopoietin 2): ExTRI2; PMID 35440711
- BCL2 (BCL2 apoptosis regulator): ExTRI2; PMID 23625751
- CASP3 (caspase 3): ExTRI2; PMID 23625751
- CCL5 (C-C motif chemokine ligand 5): ExTRI2 (0 up, 2 down); PMID 31805036
- CXCL10 (C-X-C motif chemokine ligand 10): ExTRI2 (0 up, 2 down); PMID 31805036
- KRAS (KRas proto-oncogene, GTPase): ExTRI2; PMID 38195889
- SOX9 (SRY-box transcription factor 9): ExTRI2; PMID 33155500

Targets with no sign in the literature, given a positive sign by the database's default rules (2):
- CRIPTO3 (cripto, EGF-CFC family member 3): ExTRI2; PMID 23302885
- FOXO1 (forkhead box O1): ExTRI2; PMID 25223702
